Caption: The TNF/TNFR pathway is targeted by human immunodeficiency virus 1 (HIV-1) proteins. HIV-1 proteins viral protein R (Vpr), trans-activator of transcription (Tat), negative regulatory factor (Nef), and envelope glycoprotein gp120 interfere with the TNF/TNFR pathway to enhance HIV transcription in infected cells.
Paper: Targeting TNF and TNF Receptor Pathway in HIV-1 Infection: from Immune Activation to Viral Reservoirs. Sébastien Pasquereau, et al. Viruses. 2017 Apr;9(4):64. PMC5408670, F2
Pathway figure: TNF/TNFR pathway is targeted by human immunodeficiency virus 1 (HIV-1) proteins
